Biosynthetic pathway for the five flavonoid subclasses starting from phenylalanine
Biochemical evaluation of molecular parts for flavonoid production using plant synthetic biology. Hyo Lee, et al. Front Plant Sci. 2025;16(NA). PMC12038446, F1

Biosynthetic pathway for the five flavonoid subclasses starting from phenylalanine. PAL, phenylalanine ammonia lyase; C4H, cinnamate 4-hydroxylase; 4CL, 4-coumarate CoA ligase; CHS, chalcone synthase; CHI, chalcone isomerase; F3′H, flavonoid 3′-hydroxylase; F3H, flavanone 3-hydroxylase; FNS, flavone synthase; FLS, flavonol synthase; DFR, dihydroflavonol 4-reductase; ANS, anthocyanidin synthase. Blue boxes highlight examples of flavonoid subclasses, such as isoflavones, flavanones, flavones, flavnonols, dihydroflavnonols, lecuanthocyanidins, and anthocyanidins

Automatic matches of the figure's words to Homo sapiens gene names (unchecked): PAM, LRIT1, SHCBP1, TALDO1, LRSAM1, LYST
